EC 3.4.24.82: ADAMTS-4 endopeptidase (BRENDA) (part 3 of 3)
Reaction: Glutamyl endopeptidase; bonds cleaved include -Thr-Glu-Gly-Glu373-/-Ala-Arg-Gly-Ser- in the interglobular domain of mammalian aggrecan

Tortorella, M.D.; Tomasselli, A.G.; Mathis, K.J.; Schnute, M.E.; Woodard, S.S.; Munie, G.; Williams, J.M.; Caspers, N.; Wittwer, A.J.; Malfait, A.M.; Shieh, H.S. Structural and inhibition analysis reveals the mechanism of selectivity of a series of aggrecanase inhibitors (2009), J. Biol. Chem., 284, 24185-24191.
Organisms: Homo sapiens
Natural substrates and products: aggrecan + H2O -> ? (ADAMTS-4 and ADAMTS-5 are the proteases responsible for the endogenous aggrecanase activity observed in IL-1beta stimulated bovine cartilage)
Substrates and products: aggrecan + H2O -> ? (cleavage at the Glu373-Ala374 site of aggrecan is measured)
Inhibitors (-): (2R)-N4-hydroxy-2-(3-hydroxybenzyl)-N1-[(1S,2R)-2-hydroxy-2,3-dihydro-1H-inden-1-yl]butanediamide; (3R)-N2-(cyclopropylmethyl)-N1-hydroxy-3-(3-hydroxybenzyl)-N4-[(1S,2R)-2-hydroxy-2,3-dihydro-1H-inden-1-yl]-L-aspartamide; marimastat; design and development for potent and selective inhibitors of ADAMTS-4 and ADAMTS-5
IC50: 0.000003 mM for (3R)-N2-(cyclopropylmethyl)-N1-hydroxy-3-(3-hydroxybenzyl)-N4-[(1S,2R)-2-hydroxy-2,3-dihydro-1H-inden-1-yl]-L-aspartamide (pH 7.5, 37°C); 0.000065 mM for (2R)-N4-hydroxy-2-(3-hydroxybenzyl)-N1-[(1S,2R)-2-hydroxy-2,3-dihydro-1H-inden-1-yl]butanediamide (pH 7.5, 37°C); 0.000079 mM for marimastat (pH 7.5, 37°C)
pH optimum: 7.5 (assay at)
Temperature optimum: 37 °C (assay at)
Cloning: expressed in Sf9 cells
Application: medicine (design and development for potent and selective inhibitors of ADAMTS-4 and ADAMTS-5, which will be required for chronic osteoarthritis therapy)
Names used: ADAMTS-4; aggrecanase-1

Weaver, M.S.; Workman, G.; Cardo-Vila, M.; Arap, W.; Pasqualini, R.; Sage, E.H. Processing of the matricellular protein hevin in mouse brain is dependent on ADAMTS4 (2010), J. Biol. Chem., 285, 5868-5877.
Organisms: Mus musculus
Substrates and products: hevin + H2O -> ? (digestion of hevin by ADAMTS4 in vitro produces fragments similar to those present in brain lysates. The proteolysis liberates a hevin peptide, termed SPARC-like fragment, with significant homology to SPARC (secreted protein acidic and rich in cysteine))
Function: malfunction (the lack of hevin cleavage, as seen in ADAMTS4-null mice results in altered Purkinje-cell morphology and a reactive gliosis phenotype in the brain of these adult animals)
Source tissue: brain
Names used: ADAMTS4

Steinmeyer, J.; Kordelle, J.; Stuerz, H. In vitro inhibition of aggrecanase activity by tetracyclines and proteoglycan loss from osteoarthritic human articular cartilage (2010), J. Orthop. Res., 28, 828-833.
Organisms: Homo sapiens
Substrates and products: aggrecan-interglobular domain + H2O -> ? (an aggrecan peptide with the N-terminal sequence ARGSVIL is released and quantified)
Inhibitors (-): doxycycline (dose-dependently inhibits the activity of rhADAMTS4 in vitro); minocycline (dose-dependently inhibits the activity of rhADAMTS4 in vitro); tetracycline (dose-dependently inhibits the activity of rhADAMTS4 in vitro)
Ki: 0.0453 mM for doxycycline (rhADAMTS4(F213-R695), pH and temperature not specified in the publication); 0.0611 mM for doxycycline (rhADAMTS4(F213-A579), pH and temperature not specified in the publication); 0.0869 mM for minocycline (rhADAMTS4(F213-R695), pH and temperature not specified in the publication); 0.0973 mM for minocycline (rhADAMTS4(F213-A579), pH and temperature not specified in the publication); 0.12 mM for tetracycline (rhADAMTS4(F213-A579), pH and temperature not specified in the publication); 0.761 mM for tetracycline (rhADAMTS4(F213-R695), pH and temperature not specified in the publication)
Names used: ADAMTS4

Troeberg, L.; Fushimi, K.; Scilabra, S.D.; Nakamura, H.; Dive, V.; Thogersen, I.B.; Enghild, J.J.; Nagase, H. The C-terminal domains of ADAMTS-4 and ADAMTS-5 promote association with N-TIMP-3 (2009), Matrix Biol., 28, 463-469.
Organisms: Homo sapiens
Protein: recombinantly expressed in Escherichia coli
Substrates and products: carboxyfluorescein-Ala-Glu-Leu-Asn-Gly-Arg-Pro-Ile-Ser-Ile-Ala-Lys-N,N,N',N'-tetramethyl-6-carboxyrhodamine + H2O -> carboxyfluorescein-Ala-Glu + Leu-Asn-Gly-Arg-Pro-Ile-Ser-Ile-Ala-Lys-N,N,N',N'-tetramethyl-6-carboxyrhodamine
Inhibitors (-): N-terminal domain of tissue inhibitor of metalloproteinases-3 (all isoforms of ADAMTS-4 are effectively inhibited. Inhibited more strongly by N-terminal domain of tissue inhibitor of metalloproteinases-3 than by full-length tissue inhibitor of metalloproteinases-3); tissue inhibitor of metalloproteinases-3 (all isoforms of ADAMTS-4 are effectively inhibited. Inhibited more strongly by N-terminal domain of tissue inhibitor of metalloproteinases-3 than by full-length tissue inhibitor of metalloproteinases-3)
Ki: 0.0001 mM for N-terminal domain of tissue inhibitor of metalloproteinases-3 (pH 7.5, 37°C, isoenzyme ADAMTS4-3); 0.00013 mM for N-terminal domain of tissue inhibitor of metalloproteinases-3 (pH 7.5, 37°C, isoenzyme ADAMTS4-1); 0.00018 mM for N-terminal domain of tissue inhibitor of metalloproteinases-3 (pH 7.5, 37°C, isoenzyme ADAMTS4-2); 0.00022 mM for tissue inhibitor of metalloproteinases-3 (pH 7.5, 37°C, isoenzyme ADAMTS4-1); 0.00022 mM for tissue inhibitor of metalloproteinases-3 (pH 7.5, 37°C, isoenzyme ADAMTS4-2); 0.0004 mM for tissue inhibitor of metalloproteinases-3 (pH 7.5, 37°C, isoenzyme ADAMTS4-3); 0.00051 mM for tissue inhibitor of metalloproteinases-3 (pH 7.5, 37°C, isoenzyme ADAMTS4-4); 0.00064 mM for N-terminal domain of tissue inhibitor of metalloproteinases-3 (pH 7.5, 37°C, isoenzyme ADAMTS4-4)
pH optimum: 7.5 (assay at)
Temperature optimum: 37 °C (assay at)
Names used: ADAMTS-4

Hu, Y.; Xing, L.; Thomason, J.R.; Xiang, J.; Ipek, M.; Guler, S.; Li, H.; Sabatini, J.; Chockalingam, P.; Reifenberg, E.; Sheldon, R.; Morris, E.A.; Georgiadis, K.E.; Tam, S. Continued exploration of biphenylsulfonamide scaffold as a platform for aggrecanase-1 inhibition (2011), Bioorg. Med. Chem. Lett., 21, 6800-6803.
Organisms: Homo sapiens
Natural substrates and products: aggrecan + H2O -> fragments of aggrecan (aggrecanase-1 is responsible for the cleavage of aggrecan interglobular domain at the Glu373-Ala374 peptide bond)
Inhibitors (-): (2R)-2-([[3'-(acetylamino)biphenyl-4-yl]sulfonyl]amino)-3-methylbutanoic acid; (2R)-2-([[3'-(aminomethyl)biphenyl-4-yl]sulfonyl]amino)-3-methylbutanoic acid; (2R)-2-([[3'-(hydroxymethyl)biphenyl-4-yl]sulfonyl]amino)-3-methylbutanoic acid; (2R)-2-([[4'-(acetylamino)biphenyl-4-yl]sulfonyl]amino)-3-methylbutanoic acid; (2R)-2-([[4'-(carbamoyloxy)biphenyl-4-yl]sulfonyl]amino)-3-methylbutanoic acid; (2R)-2-([[4'-(hydroxymethyl)biphenyl-4-yl]sulfonyl]amino)-3-methylbutanoic acid; (2R)-2-[(biphenyl-4-ylsulfonyl)amino]-3-methylbutanoic acid; (2R)-2-[[(3'-carbamoylbiphenyl-4-yl)sulfonyl]amino]-3-methylbutanoic acid; (2R)-2-[[(3'-cyanobiphenyl-4-yl)sulfonyl]amino]-3-methylbutanoic acid; (2R)-2-[[(3'-hydroxybiphenyl-4-yl)sulfonyl]amino]-3-methylbutanoic acid; (2R)-2-[[(4'-hydroxybiphenyl-4-yl)sulfonyl]amino]-3-methylbutanoic acid; (2R)-3-methyl-2-[([4'-[(methylcarbamoyl)oxy]biphenyl-4-yl]sulfonyl)amino]butanoic acid; 3-[[(4'-[[(1R)-1-carboxy-2-methylpropyl]sulfamoyl]biphenyl-4-yl)oxy]methyl]benzoic acid; N-([3'-[(acetylamino)methyl]biphenyl-4-yl]sulfonyl)-D-valine; N-([4'-[(2-cyanobenzyl)oxy]biphenyl-4-yl]sulfonyl)-D-valine; N-([4'-[(2-methylpyridin-4-yl)methoxy]biphenyl-4-yl]sulfonyl)-D-valine; N-([4'-[(2-methylquinolin-4-yl)methoxy]biphenyl-4-yl]sulfonyl)-D-valine; N-([4'-[(3-bromobenzyl)oxy]biphenyl-4-yl]sulfonyl)-D-valine; N-([4'-[(3-chlorobenzyl)oxy]biphenyl-4-yl]sulfonyl)-D-valine; N-([4'-[(3-cyanobenzyl)oxy]biphenyl-4-yl]sulfonyl)-D-valine; N-([4'-[(3-fluorobenzyl)oxy]biphenyl-4-yl]sulfonyl)-D-valine; N-([4'-[(3-hydroxybenzyl)oxy]biphenyl-4-yl]sulfonyl)-D-valine; N-([4'-[(3-nitrobenzyl)oxy]biphenyl-4-yl]sulfonyl)-D-valine; N-([4'-[(4-cyanobenzyl)oxy]biphenyl-4-yl]sulfonyl)-D-valine; N-([4'-[(benzoylamino)methyl]biphenyl-4-yl]sulfonyl)-D-valine; N-([4'-[(benzylcarbamoyl)oxy]biphenyl-4-yl]sulfonyl)-D-valine; N-([4'-[(phenylcarbamoyl)oxy]biphenyl-4-yl]sulfonyl)-D-valine; N-([4'-[(phenylsulfonyl)oxy]biphenyl-4-yl]sulfonyl)-D-valine; N-[(4'-phenoxybiphenyl-4-yl)sulfonyl]-D-valine; N-[(4'-[1-[3-(trifluoromethyl)phenyl]ethoxy]biphenyl-4-yl)sulfonyl]-D-valine; N-[(4'-[[2-(trifluoromethyl)benzyl]oxy]biphenyl-4-yl)sulfonyl]-D-valine; N-[(4'-[[2-(trifluoromethyl)pyridin-4-yl]methoxy]biphenyl-4-yl)sulfonyl]-D-valine; N-[(4'-[[3-(methoxycarbonyl)benzyl]oxy]biphenyl-4-yl)sulfonyl]-D-valine; N-[(4'-[[3-(trifluoromethyl)benzyl]oxy]biphenyl-4-yl)sulfonyl]-D-valine; N-[(4'-[[4-(trifluoromethyl)benzyl]oxy]biphenyl-4-yl)sulfonyl]-D-valine; N-[(4'-[[6-(trifluoromethyl)pyridin-2-yl]methoxy]biphenyl-4-yl)sulfonyl]-D-valine; N-[(4'-[[acetyl(methyl)amino]methyl]biphenyl-4-yl)sulfonyl]-D-valine; N-[[4'-(benzyloxy)biphenyl-4-yl]sulfonyl]-D-valine; N-[[4'-(cyclohexylmethoxy)biphenyl-4-yl]sulfonyl]-D-valine; N-[[4'-(naphthalen-1-ylmethoxy)biphenyl-4-yl]sulfonyl]-D-valine; N-[[4'-(naphthalen-2-ylmethoxy)biphenyl-4-yl]sulfonyl]-D-valine; N-[[4'-(pyridin-2-ylmethoxy)biphenyl-4-yl]sulfonyl]-D-valine; N-[[4'-(pyridin-3-ylmethoxy)biphenyl-4-yl]sulfonyl]-D-valine; N-[[4'-(pyridin-4-ylmethoxy)biphenyl-4-yl]sulfonyl]-D-valine; N-[[4'-(quinolin-2-ylmethoxy)biphenyl-4-yl]sulfonyl]-D-valine; N-[[4'-(quinolin-4-ylmethoxy)biphenyl-4-yl]sulfonyl]-D-valine
IC50: 0.00031 mM for N-[(4'-[[3-(trifluoromethyl)benzyl]oxy]biphenyl-4-yl)sulfonyl]-D-valine (pH and temperature not specified in the publication); 0.0004 mM for N-([4'-[(3-chlorobenzyl)oxy]biphenyl-4-yl]sulfonyl)-D-valine (pH and temperature not specified in the publication); 0.00042 mM for (2R)-2-([[4'-(carbamoyloxy)biphenyl-4-yl]sulfonyl]amino)-3-methylbutanoic acid (pH and temperature not specified in the publication); 0.00042 mM for N-([4'-[(3-bromobenzyl)oxy]biphenyl-4-yl]sulfonyl)-D-valine (pH and temperature not specified in the publication); 0.0005 mM for N-([4'-[(2-methylquinolin-4-yl)methoxy]biphenyl-4-yl]sulfonyl)-D-valine (pH and temperature not specified in the publication); 0.00054 mM for N-([4'-[(3-nitrobenzyl)oxy]biphenyl-4-yl]sulfonyl)-D-valine (pH and temperature not specified in the publication); 0.00076 mM for N-[(4'-[[3-(methoxycarbonyl)benzyl]oxy]biphenyl-4-yl)sulfonyl]-D-valine (pH and temperature not specified in the publication); 0.0008 mM for N-[[4'-(naphthalen-2-ylmethoxy)biphenyl-4-yl]sulfonyl]-D-valine (pH and temperature not specified in the publication); 0.0008 mM for N-([4'-[(3-cyanobenzyl)oxy]biphenyl-4-yl]sulfonyl)-D-valine (pH and temperature not specified in the publication); 0.001 mM for N-[[4'-(quinolin-4-ylmethoxy)biphenyl-4-yl]sulfonyl]-D-valine (pH and temperature not specified in the publication); 0.0014 mM for N-[[4'-(naphthalen-1-ylmethoxy)biphenyl-4-yl]sulfonyl]-D-valine (pH and temperature not specified in the publication); 0.0014 mM for N-([4'-[(4-cyanobenzyl)oxy]biphenyl-4-yl]sulfonyl)-D-valine (pH and temperature not specified in the publication); 0.0019 mM for N-[(4'-[[4-(trifluoromethyl)benzyl]oxy]biphenyl-4-yl)sulfonyl]-D-valine (pH and temperature not specified in the publication); 0.0021 mM for (2R)-2-([[3'-(hydroxymethyl)biphenyl-4-yl]sulfonyl]amino)-3-methylbutanoic acid (pH and temperature not specified in the publication); 0.0022 mM for N-[(4'-[[2-(trifluoromethyl)pyridin-4-yl]methoxy]biphenyl-4-yl)sulfonyl]-D-valine (pH and temperature not specified in the publication); 0.0024 mM for N-([4'-[(2-methylpyridin-4-yl)methoxy]biphenyl-4-yl]sulfonyl)-D-valine (pH and temperature not specified in the publication); 0.0026 mM for N-([4'-[(3-fluorobenzyl)oxy]biphenyl-4-yl]sulfonyl)-D-valine (pH and temperature not specified in the publication); 0.0027 mM for N-[(4'-[1-[3-(trifluoromethyl)phenyl]ethoxy]biphenyl-4-yl)sulfonyl]-D-valine (pH and temperature not specified in the publication); 0.003 mM for (2R)-2-[(biphenyl-4-ylsulfonyl)amino]-3-methylbutanoic acid (pH and temperature not specified in the publication); 0.0037 mM for N-([4'-[(3-hydroxybenzyl)oxy]biphenyl-4-yl]sulfonyl)-D-valine (pH and temperature not specified in the publication); 0.0041 mM for (2R)-2-([[4'-(carbamoyloxy)biphenyl-4-yl]sulfonyl]amino)-3-methylbutanoic acid (pH and temperature not specified in the publication); 0.0046 mM for (2R)-2-[[(4'-hydroxybiphenyl-4-yl)sulfonyl]amino]-3-methylbutanoic acid (pH and temperature not specified in the publication); 0.0047 mM for N-[(4'-[[6-(trifluoromethyl)pyridin-2-yl]methoxy]biphenyl-4-yl)sulfonyl]-D-valine (pH and temperature not specified in the publication); 0.0055 mM for N-[[4'-(benzyloxy)biphenyl-4-yl]sulfonyl]-D-valine (pH and temperature not specified in the publication); 0.0056 mM for N-([4'-[(phenylcarbamoyl)oxy]biphenyl-4-yl]sulfonyl)-D-valine (pH and temperature not specified in the publication); 0.0072 mM for (2R)-2-([[3'-(aminomethyl)biphenyl-4-yl]sulfonyl]amino)-3-methylbutanoic acid (pH and temperature not specified in the publication); 0.0082 mM for N-([4'-[(phenylsulfonyl)oxy]biphenyl-4-yl]sulfonyl)-D-valine (pH and temperature not specified in the publication); 0.0084 mM for (2R)-2-[[(3'-carbamoylbiphenyl-4-yl)sulfonyl]amino]-3-methylbutanoic acid (pH and temperature not specified in the publication); 0.0085 mM for N-[[4'-(pyridin-4-ylmethoxy)biphenyl-4-yl]sulfonyl]-D-valine (pH and temperature not specified in the publication); 0.009 mM for (2R)-2-[[(3'-hydroxybiphenyl-4-yl)sulfonyl]amino]-3-methylbutanoic acid (pH and temperature not specified in the publication)
IC50: 0.0091 mM for N-[(4'-[[2-(trifluoromethyl)benzyl]oxy]biphenyl-4-yl)sulfonyl]-D-valine (pH and temperature not specified in the publication); 0.0106 mM for N-[[4'-(quinolin-2-ylmethoxy)biphenyl-4-yl]sulfonyl]-D-valine (pH and temperature not specified in the publication); 0.0132 mM for N-[(4'-phenoxybiphenyl-4-yl)sulfonyl]-D-valine (pH and temperature not specified in the publication); 0.015 mM for (2R)-2-([[4'-(hydroxymethyl)biphenyl-4-yl]sulfonyl]amino)-3-methylbutanoic acid (pH and temperature not specified in the publication); 0.015 mM for N-([4'-[(2-cyanobenzyl)oxy]biphenyl-4-yl]sulfonyl)-D-valine (pH and temperature not specified in the publication); 0.02 mM for (2R)-2-([[3'-(acetylamino)biphenyl-4-yl]sulfonyl]amino)-3-methylbutanoic acid (IC50 around 0.02 mM, pH and temperature not specified in the publication); 0.022 mM for 3-[[(4'-[[(1R)-1-carboxy-2-methylpropyl]sulfamoyl]biphenyl-4-yl)oxy]methyl]benzoic acid (IC50 around 0.022 mM, pH and temperature not specified in the publication); 0.025 mM for N-([4'-[(benzylcarbamoyl)oxy]biphenyl-4-yl]sulfonyl)-D-valine (IC50 around 0.025 mM, pH and temperature not specified in the publication); 0.03 mM for N-[[4'-(pyridin-3-ylmethoxy)biphenyl-4-yl]sulfonyl]-D-valine (IC50 around 0.03 mM, pH and temperature not specified in the publication); 0.033 mM for N-[[4'-(pyridin-2-ylmethoxy)biphenyl-4-yl]sulfonyl]-D-valine (pH and temperature not specified in the publication); 0.04 mM for (2R)-2-[[(3'-cyanobiphenyl-4-yl)sulfonyl]amino]-3-methylbutanoic acid (pH and temperature not specified in the publication); 0.05 mM for (2R)-3-methyl-2-[([4'-[(methylcarbamoyl)oxy]biphenyl-4-yl]sulfonyl)amino]butanoic acid (IC50 around 0.05 mM, pH and temperature not specified in the publication); 0.075 mM for N-[[4'-(cyclohexylmethoxy)biphenyl-4-yl]sulfonyl]-D-valine (IC50 above 0.075 mM, pH and temperature not specified in the publication); 0.1 mM for N-([4'-[(benzoylamino)methyl]biphenyl-4-yl]sulfonyl)-D-valine (IC50 around 0.1 mM, pH and temperature not specified in the publication); 0.1 mM for (2R)-2-([[4'-(acetylamino)biphenyl-4-yl]sulfonyl]amino)-3-methylbutanoic acid (IC50 around 0.1 mM, pH and temperature not specified in the publication); 0.2 mM for N-[(4'-[[acetyl(methyl)amino]methyl]biphenyl-4-yl)sulfonyl]-D-valine (IC50 above 0.2 mM, pH and temperature not specified in the publication); 0.2 mM for N-([3'-[(acetylamino)methyl]biphenyl-4-yl]sulfonyl)-D-valine (IC50 above 0.2 mM, pH and temperature not specified in the publication)
Names used: agg-1; aggrecanase-1

Hsu, Y.P.; Staton, C.A.; Cross, N.; Buttle, D.J. Anti-angiogenic properties of ADAMTS-4 in vitro (2012), Int. J. Exp. Pathol., 93, 70-77.
Organisms: Homo sapiens
Substrates and products: ADAMTS-4 binds to vascular endothelial growth factor
Function: physiological function (ADAMTS-4 inhibits human dermal microvascular endothelial cells (HuDMEC) vascular endothelial growth factor-stimulated vascular endothelial growth factor receptor R2 phosphorylation in a dose-related manner to give a maximum of about 65% inhibition at and above 30 nM. ADAMTS-4 reduces HuDMEC differentiation and migration)
Source tissue: endothelial cell
Names used: a disintegrin and metalloproteinase with thrombospondin motifs-4; ADAMTS-4

Verma, P.; Dalal, K. ADAMTS-4 and ADAMTS-5: key enzymes in osteoarthritis (2011), J. Cell. Biochem., 112, 3507-3514.
Organisms: Homo sapiens
Natural substrates and products: aggrecan + H2O -> fragments of aggrecan; brevican + H2O -> fragments of brevican; carboxymethylated transferrin + H2O -> ?; cartilage oligomeric matrix protein + H2O -> ?; decorin + H2O -> ?; fibromodulin + H2O -> ?; versican V1 + H2O -> fragments of versican V1
Activators (+): NaCl (the optimum NaCl concentration for aggrecan degradation is between 12.5 and 50 mM)
Inhibitors (-): TIMP-3
Function: physiological function (ADAMTS-4 is responsible for aggrecan degradation during human articular cartilage destruction in vivo)
Expression: up-regulated (interleukin-1 and TNF-alpha upregulate ADAMTS-4 mRNA expression)
pH optimum: 7-9.5
Application: medicine (ADAMTS-4 is a key enzyme in osteoarthritis)
Names used: ADAMTS-4; aggrecanase 1

Ariyoshi, W.; Takahashi, N.; Hida, D.; Knudson, C.; Knudson, W. Mechanisms involved in enhancement of the expression and function of aggrecanases by hyaluronan oligosaccharides (2012), Arthritis Rheumatol., 64, 187-197.
Organisms: Bos taurus
Function: physiological function disruptive changes in chondrocyte-matrix interactions by hyaluran oligosaccharides induce matrix degradation and elevate aggrecanases ADAMTS4, ADAMTS5 via the activation of the NF-kappaB signaling pathway
Expression: disruption of chondrocyte hyaluran receptor CD44-hyaluran interactions with hyaluran oligosaccharides induces the transcription of endopeptidases ADAMTS-4 and ADAMTS-5 in a time- and dose-dependent manner (up-regulated)
Source tissue: cartilage; chondrocyte

Filou, S.; Stylianou, M.; Triantaphyllidou, I.E.; Papadas, T.; Mastronikolis, N.S.; Goumas, P.D.; Papachristou, D.J.; Ravazoula, P.; Skandalis, S.S.; Vynios, D.H. Expression and distribution of aggrecanases in human larynx: ADAMTS-5/aggrecanase-2 is the main aggrecanase in laryngeal carcinoma (2013), Biochimie, 95, 725-734.
Organisms: Homo sapiens
Protein: ADAMTS4 (O75173)
Source tissue: larynx (ADAMTS-4 is the highest expressed aggrecanase in normal larynx, while ADAMTS-5 is the main aggrecanase in laryngeal squamous cell carcinoma)

Rao, N.; Ke, Z.; Liu, H.; Ho, C.; Kumar, S.; Xiang, W.; Zhu, Y.; Ge, R. ADAMTS4 and its proteolytic fragments differentially affect melanoma growth and angiogenesis in mice (2013), Int. J. Cancer, 133, 294-306.
Organisms: Mus musculus
Protein: Adamts4 (Q8BNJ2)
Function: physiological function (full-length ADAMTS4 and its catalytically more active N-terminal 53 kDa autocatalytic fragment both promote B16 melanoma growth and angiogenesis in mice. Overexpression of its catalytically inactive E362A mutant or truncated fragments containing only the C-terminal ancillary domains suppresses melanoma growth and angiogenesis under similar conditions. The single thrombospondin-type 1 repeat domain is essential and sufficient for the antitumorigenic activity of the catalytically inactive ADAMTS4 isoforms. Suppression of tumor growth and angiogenesis in mice is accompanied by a significant increase in tumor cell apoptosis, whereas tumor cell proliferation is not affected)
Variants: E362A (catalytically inactive)
Application: medicine (full-length ADAMTS4 and its catalytically more active N-terminal 53 kDa autocatalytic fragment both promote B16 melanoma growth and angiogenesis in mice. Overexpression of its catalytically inactive E362A mutant or truncated fragments containing only the C-terminal ancillary domains suppresses melanoma growth and angiogenesis under similar conditions. The single thrombospondin-type 1 repeat domain is essential and sufficient for the antitumorigenic activity of the catalytically inactive ADAMTS4 isoforms. Suppression of tumor growth and angiogenesis in mice is accompanied by a significant increase in tumor cell apoptosis, whereas tumor cell proliferation is not affected)

Obika, M.; Vernon, R.; Gooden, M.; Braun, K.; Chan, C.; Wight, T. ADAMTS-4 and biglycan are expressed at high levels and co-localize to podosomes during endothelial cell tubulogenesis in vitro (2014), J. Histochem. Cytochem., 62, 34-49.
Organisms: Homo sapiens
Protein: Q75173
Substrates and products: biglycan + H2O -> ? (product: ADAMTS-4 and its substrate biglycan are involved in tubulogenesis by endothelial cells)
Localisation: podosome (ADAMTS-4 is present in f-actin- and cortactin-positive podosome-like puncta in single cells and mature tubes)
Source tissue: HUVEC cell (ADAMTS-4 mRNA is relatively abundant in tubulogenic and control HUVEC cultures. Both mRNA and protein are significantly elevated in tubulogenic cultures versus controls)

Durham, T.; Klimkowski, V.; Rito, C.; Marimuthu, J.; Toth, J.; Liu, C.; Durbin, J.; Stout, S.; Adams, L.; Swearingen, C.; Lin, C.; Chambers, M.; Thirunavukkarasu, K.; Wiley, M. Identification of potent and selective hydantoin inhibitors of aggrecanase-1 and aggrecanase-2 that are efficacious in both chemical and surgical models of osteoarthritis (2014), J. Med. Chem., 57, 10476-10485.
Organisms: Homo sapiens
Protein: ADAMTS4 (O75173)
Substrates and products: VQTVTWPDMELPLPRNITEGEARGSVILTVKPIFEVSPSPLKG + H2O -> ? (43mer peptide substrate)
Inhibitors (-): N-[[(4S)-4-(1-methylimidazol-2-yl)-2,5-dioxo-imidazolidin-4-yl]methyl]-5-(trifluoromethyl)benzofuran-2-carboxamide (inhibitor has excellent selectivity over other zinc metalloproteases such as TACE, MMP2, MMP3, MMP13, and MMP14)
IC50: 0.000004 mM for N-[[(4S)-4-(1-methylimidazol-2-yl)-2,5-dioxo-imidazolidin-4-yl]methyl]-5-(trifluoromethyl)benzofuran-2-carboxamide (pH 7.5, 22°C)

Tauchi, R.; Imagama, S.; Natori, T.; Ohgomori, T.; Muramoto, A.; Shinjo, R.; Matsuyama, Y.; Ishiguro, N.; Kadomatsu, K. The endogenous proteoglycan-degrading enzyme ADAMTS-4 promotes functional recovery after spinal cord injury (2012), J. Neuroinflammation, 9, 53.
Organisms: Rattus norvegicus
Protein: Adamts4 (Q9ESP7)
Substrates and products: brevican + H2O -> ?; neurocan + H2O -> ?; phosphacan + H2O -> ?
Function: physiological function (ADAMTS-4 digests proteoglycans, and reverses their inhibition of neurite outgrowth. Local administration of ADAMTS-4 significantly promotes motor function recovery after spinal cord injury. The ADAMTS-4-treated spinal cord exhibits enhanced axonal regeneration/sprouting after spinal cord injury)
Subunits: x * 68000, SDS-PAGE
Molecular weight: 68000 Da (x * 68000, SDS-PAGE)

Filomia, F.; Saxena, P.; Durante, C.; De Rienzo, F.; Cocchi, M.; Menziani, M. Computational insights into ADAMTS4, ADAMTS5 and MMP13 inhibitor selectivity (2012), Mol. Inform., 31, 421-430.
Organisms: Homo sapiens
Protein: ADAMTS4 (O75173)
Inhibitors (-): (2R)-N4-hydroxy-2-(3-hydroxybenzyl)-N1-[(1S,2R)-2-hydroxy-2,3-dihydro-1H-inden-1-yl]butanediamide (the reduced pattern of H-bond interactions is suitable for the flexible environment of ADAMTS4 and ADAMTS5 since it enables the inhibitor to re-optimizing its interaction pattern step-by-step, following the loop motion. The conformational flexibility observed for the S1' loop of ADAMTS4 and ADAMTS5 seems to be correlated to the motion of the TS-domain); (2S,3R)-2-[(cyclopropylmethyl)amino]-N1-hydroxy-N4-[(1S,2R)-2-hydroxy-2,3-dihydro-1H-inden-1-yl]-3-methylbutanediamide (the reduced pattern of H-bond interactions is suitable for the flexible environment of ADAMTS4 and ADAMTS5 since it enables the inhibitor to re-optimizing its interaction pattern step-by-step, following the loop motion. The conformational flexibility observed for the S1' loop of ADAMTS4 and ADAMTS5 seems to be correlated to the motion of the TS-domain); marimastat
Ki: 0.000003 mM for (2S,3R)-2-[(cyclopropylmethyl)amino]-N1-hydroxy-N4-[(1S,2R)-2-hydroxy-2,3-dihydro-1H-inden-1-yl]-3-methylbutanediamide (or above, pH not specified in the publication, temperature not specified in the publication); 0.000065 mM for (2R)-N4-hydroxy-2-(3-hydroxybenzyl)-N1-[(1S,2R)-2-hydroxy-2,3-dihydro-1H-inden-1-yl]butanediamide (or above, pH not specified in the publication, temperature not specified in the publication); 0.000079 mM for marimastat (pH not specified in the publication, temperature not specified in the publication)
Crystal structure: molecular dynamics simulations and multiway explorative data analysis on ADAMTS4 complexed with Marimastat and two cis-1(S)2(R)-amino-2-indanol ligands, and comparison with proteases MMP13, ADAMTS5. Determinant characteristics for ligand binding and selectivity among the three enzymes are to be found in the different protein conformation flexibility

Wang, Z.; Luo, J.; Iwamoto, S.; Chen, Q. Matrilin-2 is proteolytically cleaved by ADAMTS-4 and ADAMTS-5 (2014), Molecules, 19, 8472-8487.
Organisms: Homo sapiens
Protein: ADAMTS4 (O75173)
Substrates and products: matrilin-2 + H2O -> ? (product: substrate contains two putative cleavage sites. The first site is located between residues D851 and L852 in the middle of the domain and the second at the boundary with the coiled-coil domain at the C-terminus. Deletion of the entire unique domain eliminates the proteolysis of matrilin-2. The first cleavage site is present in all matrilin-2 oligomers, the second cleavage site becomes apparent only in the matrilin-2 hetero-oligomers with matrilin-1 or matrilin-3)
Source tissue: commercial preparation

Roberts, S.; Evans, H.; Wright, K.; van Niekerk, L.; Caterson, B.; Richardson, J.; Kumar, K.; Kuiper, J. ADAMTS-4 activity in synovial fluid as a biomarker of inflammation and effusion (2015), Osteoarthritis Cartilage, 23, 1622-1626.
Organisms: Homo sapiens
Protein: ADAMTS4 (O75173)
Source tissue: synovial tissue
Application: medicine (in synovial fluid of most orthopaedic patients ADAMTS-4 activity is undetectable. ADAMTS-4 ranges from 0 to 2.8 ng/mL in synovial fluid from patients with an injury, 0-4.1 ng/mL in osteoarthritic patients and 4.0-12.3 ng/mL in patients with large effusions)

Walter, S.; Jumpertz, T.; Huettenrauch, M.; Ogorek, I.; Gerber, H.; Storck, S.E.; Zampar, S.; Dimitrov, M.; Lehmann, S.; Lepka, K.; Berndt, C.; Wiltfang, J.; Becker-Pauly, C.; Beher, D.; Pietrzik, C.U.; Fraering, P.C.; Wirths, O.; Weggen, S. The metalloprotease ADAMTS4 generates N-truncated A?4-x species and marks oligodendrocytes as a source of amyloidogenic peptides in Alzheimers disease (2019), Acta Neuropathol., 137, 239-257 .
Organisms: Mus musculus
Protein: Adamts4 (Q8BNJ2)
Natural substrates and products: amyloid beta 1-38 peptide + H2O -> amyloid beta 4-38 fragment + amyloid beta 12-38 fragment + ? (the enzyme cleaves after Glu4 and Glu12); amyloid beta 1-40 peptide + H2O -> amyloid beta 4-40 fragment + amyloid beta 12-40 fragment (the enzyme cleaves after Glu4 and Glu12); amyloid beta 1-42 peptide + H2O -> amyloid beta 4-42 fragment + amyloid beta 12-42 fragment + ? (the enzyme cleaves after Glu4 and Glu12)
Function: physiological function (the enzyme marks oligodendrocytes as a source of amyloidogenic peptides in Alzheimer's disease)
Source tissue: oligodendrocyte
Cloning: expressed in HEK-293 cells
Names used: a disintegrin and metalloproteinase with thrombospondin motifs 4; ADAMTS4

Shiraishi, A.; Mochizuki, S.; Miyakoshi, A.; Kojoh, K.; Okada, Y. Development of human neutralizing antibody to ADAMTS4 (aggrecanase-1) and ADAMTS5 (aggrecanase-2) (2016), Biochem. Biophys. Res. Commun., 469, 62-69 .
Organisms: Homo sapiens
Protein: ADAMTS4 (O75173)
Substrates and products: porcine aggrecan + H2O -> ?
Inhibitors (-): antibody 237-53 (antibody 237-53 almost completely blocks the activity of the enzyme in a molar ratio of 1:5 (enzyme:antibody))
IC50: 0.0000789 mM for antibody 237-53 (at pH and 37°C)
Source tissue: chondrocyte
Subunits: x * 75000, SDS-PAGE
Cloning: expressed in HEK-293T cells
Purification: Strep-Tactin Sepharose column chromatography
Names used: ADAMTS-4; aggrecanase-1

Fowkes, M.M.; Lim, N.H. Purification and activity determination of ADAMTS-4 and ADAMTS-5 and their domain deleted mutants (2020), Methods Mol. Biol., 2043, 75-91 .
Organisms: Homo sapiens
Protein: ADAMTS4 (O75173)
Natural substrates and products: aggrecan + H2O -> ?
Substrates and products: 5-carboxyfluorescein-Ala-Glu-Leu-Gln-Gly-Arg-Pro-Ile-Ser-Ile-Ala-Lys-N,N,N',N'-tetramethyl-6-carboxyrhodamine + H2O -> 5-carboxyfluorescein-Ala-Glu + Leu-Gln-Gly-Arg-Pro-Ile-Ser-Ile-Ala-Lys-N,N,N',N'-tetramethyl-6-carboxyrhodamine
Metals and ions: Zn2+ (dependent on)
KM: 0.015 mM for 5-carboxyfluorescein-Ala-Glu-Leu-Gln-Gly-Arg-Pro-Ile-Ser-Ile-Ala-Lys-N,N,N',N'-tetramethyl-6-carboxyrhodamine (at pH 7.5 and 37°C)
Function: physiological function (the enzyme is involved in the maintenance of cartilage extracellular matrix)
Purification: anti-FLAG M2 affinity gel filtration
Names used: a disintegrin-like and metalloproteinase with thrombospondin type-1 motifs-4; ADAMTS-4

Fontanil, T.; Alvarez-Teijeiro, S.; Villaronga, M.A.; Mohamedi, Y.; Solares, L.; Moncada-Pazos, A.; Vega, J.A.; Garcia-Suarez, O.; Perez-Basterrechea, M.; Garcia-Pedrero, J.M.; Obaya, A.J.; Cal, S. Cleavage of fibulin-2 by the aggrecanases ADAMTS-4 and ADAMTS-5 contributes to the tumorigenic potential of breast cancer cells (2017), Oncotarget, 8, 13716-13729 .
Organisms: Homo sapiens
Protein: ADAMTS4 (O75173)
Natural substrates and products: aggrecan + H2O -> ?
Substrates and products: fibulin-2 + H2O -> ?
Function: physiological function (fibulin-2 degradation by the enzyme is associated to an enhancement of the invasive potential of T-47D, MCF-7 and SK-BR-3 breast cancer cells)
Source tissue: breast cancer cell; MCF-7 cell; SK-BR-3 cell; T-47D cell
Names used: ADAMTS-4; aggrecanase

Ren, P.; Hughes, M.; Krishnamoorthy, S.; Zou, S.; Zhang, L.; Wu, D.; Zhang, C.; Curci, J.A.; Coselli, J.S.; Milewicz, D.M.; LeMaire, S.A.; Shen, Y.H. Critical role of ADAMTS-4 in the development of sporadic aortic aneurysm and dissection in mice (2017), Sci. Rep., 7, 12351 .
Organisms: Mus musculus
Protein: Adamts4 (Q8BNJ2)
Natural substrates and products: poly-ADP ribose polymerase-1 + H2O -> ?; versican + H2O -> ?
Function: malfunction (aortas in enzyme-deficient mice show reduced elastic fibre destruction, versican degradation, macrophage infiltration, and apoptosis. Enzyme deficiency in mice partially prevents aortic destruction and proteoglycan degradation, decreases inflammatory cell infiltration in the aorta, and reduces aortic apoptosis); physiological function (the enzyme contributes to aortic destruction and sporadic aortic aneurysm and dissection development and is directly involved in smooth muscle cell apoptosis)
Expression: up-regulated (enzyme expression is increased in mice with aortic aneurysm and dissection)
Localisation: nucleus (the enzyme translocates to the nucleus of apoptotic cells)
Source tissue: aorta; smooth muscle cell
Subunits: x * 68000, SDS-PAGE
Names used: a disintegrin-like and metalloproteinase with thrombospondin motifs-4; ADAMTS-4